Human-GEM: Fatty acid oxidation (part 2 of 3)
Organism: Homo sapiens
419 reactions and 77 genes.

- CoA + H2O + NAD+ + 2,6,9,12-octadecatetraenoyl-CoA => (4Z,7Z,10Z)-hexadecatrienoyl-CoA + acetyl-CoA + H+ + NADH in the mitochondria. Fatty Acid Beta Oxidation (C18:4->C16:3), Mitochondrial, encoded by HADHA and HADHB. PMID 20195903, 20490924, 17143551.
- (4Z,7Z,10Z,13Z,16Z,19Z)-docosahexaenoyl-CoA + CoA + H2O + NAD+ => (5Z,8Z,11Z,14Z,17Z)-eicosapentaenoyl-CoA + acetyl-CoA + H+ + NADH in the mitochondria. Beta Oxidation of Long Chain Fatty Acid (EC 4.2.1.74), encoded by (ACADL and ECI1 and ECH1 and DECR1 and HADHA and HADHB) or (ACADL and ECI2 and ECH1 and DECR1 and HADHA and HADHB) or (ACAD9 and ECI1 and ECH1 and DECR1 and HADHA and HADHB) or (ACAD9 and ECI2 and ECH1 and DECR1 and HADHA and HADHB). PMID 2565344, 3035565. MetaNetX MNXR99356.
- (5Z,8Z,11Z,14Z,17Z)-eicosapentaenoyl-CoA + CoA + H2O + NAD+ => (6Z,9Z,12Z,15Z)-octadecatetraenoyl-CoA + acetyl-CoA + H+ + NADH in the mitochondria. Beta Oxidation of Fatty Acid (EC 4.2.1.74), encoded by ACADM or ACADS. MetaNetX MNXR99344.
- (5Z,8Z,11Z,14Z,17Z)-eicosapentaenoyl-CoA + CoA + FAD + H2O + NAD+ => acetyl-CoA + FADH2 + H+ + NADH + 3,6,9,12,15-octadecapentenoyl-CoA in the mitochondria. Fatty Acid Beta Oxidation (C20:5->C18:5), Mitochondrial, encoded by ACADVL and HADHA and HADHB. PMID 20195903, 20490924, 17143551. MetaNetX MNXR157385.
- 3,6,9,12,15-octadecapentenoyl-CoA => 2,6,9,12,15-octadecapentenoyl-CoA in the mitochondria. Isomerization (C18:5), Mitochondrial (EC 5.3.3.8), encoded by ECI1. PMID 15351645. MetaNetX MNXR157379.
- CoA + H2O + NAD+ + 2,6,9,12,15-octadecapentenoyl-CoA => acetyl-CoA + H+ + NADH + 4,7,10,13-hexadecatetraenoyl-CoA in the mitochondria. Fatty Acid Beta Oxidation (C18:5->C16:4), Mitochondrial, encoded by ACADVL and HADHA and HADHB. PMID 20195903, 20490924, 17143551. MetaNetX MNXR157378.
- (5Z,8Z,11Z,14Z,17Z)-eicosapentaenoyl-CoA + H2O => CoA + H+ + 5,8,11,14,17-eicosapentenoic acid in the mitochondria. acyl-CoA thioesterase ((5Z,8Z,11Z,14Z,17Z)-eicosapentaenoyl-CoA) (EC 3.1.2.2), encoded by ACOT7 or ACOT8 or ACOT13 or ACOT2. PMID 11755680. MetaNetX MNXR154055.
- (15Z)-tetracosenoyl-CoA + 3 CoA + 3 FAD + 3 H2O + 3 NAD+ => 3 acetyl-CoA + 3 FADH2 + 3 H+ + 3 NADH + oleoyl-CoA in the peroxisome. Beta Oxidation of Long Chain Fatty Acid (EC 4.2.1.74), encoded by ACOX1 and HSD17B4 and (ACAA1 or SCP2). MetaNetX MNXR99361.
- (9Z,12Z,15Z,18Z)-tetracosatetraenoyl-CoA + CoA + FAD + H2O + NAD+ => (7Z,10Z,13Z,16Z)-docosatetraenoyl-CoA + acetyl-CoA + FADH2 + H+ + NADH in the peroxisome. Beta Oxidation of Long Chain Fatty Acid (EC 4.2.1.74), encoded by ACOX1 and HSD17B4 and (ACAA1 or SCP2). MetaNetX MNXR99363.
- (7Z,10Z,13Z,16Z)-docosatetraenoyl-CoA + CoA + FAD + H2O + NAD+ => acetyl-CoA + arachidonoyl-CoA + FADH2 + H+ + NADH in the peroxisome. Beta Oxidation of Long Chain Fatty Acid (EC 4.2.1.74), encoded by ACOX1 and (HSD17B4 or EHHADH) and (ACAA1 or SCP2). MetaNetX MNXR99349.
- arachidonoyl-CoA + L-carnitine => arachidonyl-carnitine + CoA in the peroxisome. palmitoyl-CoA:L-carnitine O-palmitoyltransferase (EC 2.3.1.21), encoded by CPT1A and CPT2. PMID 1735445, 1988962, 2355017, 6361812, 7892212. MetaNetX MNXR96400.
- arachidonoyl-CoA + FAD => FADH2 + 2,5,8,11,14-eicosapentaenoyl-CoA in the peroxisome. Fatty Acid Beta Oxidation (C20:4->C20:5), Peroxisomal (EC 1.3.3.6), encoded by ACOX1. PMID 18536048, 17458872.
- CoA + H2O + NAD+ + 2,5,8,11,14-eicosapentaenoyl-CoA => acetyl-CoA + H+ + NADH + 3,6,9,12-octadecatetraenoyl-CoA in the peroxisome. Fatty Acid Beta Oxidation (C20:5->C18:4), Peroxisomal, encoded by (ACAA1 or SCP2) and (HSD17B4 or EHHADH). PMID 20064629. MetaNetX MNXR157384.
- 3,6,9,12-octadecatetraenoyl-CoA => 2,6,9,12-octadecatetraenoyl-CoA in the peroxisome. Isomerization (C18:4), Peroxisomal (EC 5.3.3.8), encoded by EHHADH or ECI2. PMID 1495956, 2303409, 10419495, 3582650. MetaNetX MNXR157377.
- CoA + H2O + NAD+ + 2,6,9,12-octadecatetraenoyl-CoA => acetyl-CoA + H+ + NADH + 4,7,10-hexadecatrienoyl-CoA in the peroxisome. Fatty Acid Beta Oxidation (C18:4->C16:3), Peroxisomal, encoded by (ACAA1 or SCP2) and (HSD17B4 or EHHADH). PMID 20064629. MetaNetX MNXR157374.
- FAD + 4,7,10-hexadecatrienoyl-CoA => FADH2 + 2,4,7,10-hexadecatetraenoyl-CoA in the peroxisome. Fatty Acid Beta Oxidation (C16:3->C16:4), Peroxisomal (EC 1.3.3.6), encoded by ACOX1. PMID 18536048, 17458872. MetaNetX MNXR157355.
- H+ + NADPH + 2,4,7,10-hexadecatetraenoyl-CoA => NADP+ + 3,7,10-hexadecatrienoyl-CoA in the peroxisome. Fatty Acid Beta Oxidation (C16:4->C16:3), Peroxisomal (EC 1.3.1.124), encoded by DECR2. PMID 11514237. MetaNetX MNXR157359.
- 3,7,10-hexadecatrienoyl-CoA => 2,7,10-hexadecatrienoyl-CoA in the peroxisome. Isomerization (C16:3), Peroxisomal, encoded by EHHADH or ECI2. PMID 1495956, 2303409, 10419495, 3582650. MetaNetX MNXR157357.
- CoA + H2O + NAD+ + 2,7,10-hexadecatrienoyl-CoA => acetyl-CoA + (5Z,8Z)-tetradecadienoyl-CoA + H+ + NADH in the peroxisome. Fatty Acid Beta Oxidation (C16:3->C14:2), Peroxisomal, encoded by (ACAA1 or SCP2) and (HSD17B4 or EHHADH). PMID 20558530.
- (5Z,8Z)-tetradecadienoyl-CoA + CoA + FAD + H2O + NAD+ => acetyl-CoA + FADH2 + H+ + NADH + 3,6-dodecadienoyl-CoA in the peroxisome. Fatty Acid Beta Oxidation (C14:2->C12:2), Peroxisomal, encoded by ACOX1 and (HSD17B4 or EHHADH) and (ACAA1 or SCP2). PMID 20558530.
- 3,6-dodecadienoyl-CoA => 2,6-dodecadienoyl-CoA in the peroxisome. Isomerization (C12:2), Peroxisomal, encoded by EHHADH or ECI2. PMID 1495956, 2303409, 10419495, 3582650.
- CoA + H2O + NAD+ + 2,6-dodecadienoyl-CoA => 4-cis-decenoyl-CoA + acetyl-CoA + H+ + NADH in the peroxisome. Fatty Acid Beta Oxidation (C12:2->C10:1), Peroxisomal, encoded by (ACAA1 or SCP2) and (HSD17B4 or EHHADH). PMID 20558530.
- (7Z,10Z,13Z,16Z)-docosatetraenoyl-CoA + H2O => adrenic acid + CoA + H+ in the peroxisome. peroxisomal acyl-CoA thioesterase (EC 4.1.1.65), encoded by ACOT2. PMID 10944470. KEGG R08191; MetaNetX MNXR188720.
- (9Z,12Z,15Z,18Z,21Z)-tetracosapentaenoyl-CoA + CoA + FAD + H2O + NAD+ => (7Z,10Z,13Z,16Z,19Z)-docosapentaenoyl-CoA + acetyl-CoA + FADH2 + H+ + NADH in the peroxisome. Beta Oxidation of Long Chain Fatty Acid (EC 4.2.1.74), encoded by ACOX1 and HSD17B4 and (ACAA1 or SCP2). MetaNetX MNXR99364.
- (7Z,10Z,13Z,16Z,19Z)-docosapentaenoyl-CoA + CoA + FAD + H2O + NAD+ => (5Z,8Z,11Z,14Z,17Z)-eicosapentaenoyl-CoA + acetyl-CoA + FADH2 + H+ + NADH in the peroxisome. Beta Oxidation of Long Chain Fatty Acid (EC 4.2.1.74), encoded by ACOX1 and (HSD17B4 or EHHADH) and (ACAA1 or SCP2).
- (5Z,8Z,11Z,14Z,17Z)-eicosapentaenoyl-CoA + CoA + H2O + NAD+ => (6Z,9Z,12Z,15Z)-octadecatetraenoyl-CoA + acetyl-CoA + H+ + NADH in the peroxisome. Beta Oxidation of Long Chain Fatty Acid (EC 4.2.1.74), encoded by ACOX1 and (HSD17B4 or EHHADH) and (ACAA1 or SCP2). MetaNetX MNXR99344.
- (6Z,9Z,12Z,15Z)-octadecatetraenoyl-CoA + 5 CoA + FAD + 5 H2O + 5 NAD+ => 5 acetyl-CoA + FADH2 + 5 H+ + 5 NADH + octanoyl-CoA in the peroxisome. Beta Oxidation of Long Chain Fatty Acid (EC 4.2.1.74), encoded by ACOX1 and (HSD17B4 or EHHADH) and (ACAA1 or SCP2). MetaNetX MNXR99330.
- (6Z,9Z,12Z,15Z)-octadecatetraenoyl-CoA + CoA + FAD + H2O + NAD+ => acetyl-CoA + FADH2 + H+ + NADH + 4,7,10,13-hexadecatetraenoyl-CoA in the peroxisome. Fatty Acid Beta Oxidation (C18:4->C16:4), Peroxisomal, encoded by ACOX1 and (HSD17B4 or EHHADH) and (ACAA1 or SCP2). PMID 20558530. MetaNetX MNXR157375.
- FAD + 4,7,10,13-hexadecatetraenoyl-CoA => FADH2 + 2,4,7,10,13-hexadecapentaenoyl-CoA in the peroxisome. Fatty Acid Beta Oxidation (C16:4->C16:5), Peroxisomal (EC 1.3.3.6), encoded by ACOX1. PMID 18536048, 17458872. MetaNetX MNXR157360.
- H+ + NADPH + 2,4,7,10,13-hexadecapentaenoyl-CoA => NADP+ + 3,7,10,13-hexadecatetraenoyl-CoA in the peroxisome. Fatty Acid Beta Oxidation (C16:5->C16:4), Peroxisomal (EC 1.3.1.124), encoded by DECR2. PMID 11514237. MetaNetX MNXR157363.
- 3,7,10,13-hexadecatetraenoyl-CoA => 2,7,10,13-hexadecatetraenoyl-CoA in the peroxisome. Isomerization (C16:4), Peroxisomal (EC 5.3.3.8), encoded by EHHADH or ECI2. PMID 1495956, 2303409, 10419495, 3582650. MetaNetX MNXR157362.
- CoA + H2O + NAD+ + 2,7,10,13-hexadecatetraenoyl-CoA => acetyl-CoA + H+ + NADH + 5,8,11-tetradecatrienoyl-CoA in the peroxisome. Fatty Acid Beta Oxidation (C16:4->C14:3), Peroxisomal, encoded by (ACAA1 or SCP2) and (HSD17B4 or EHHADH). PMID 7876265, 20558530. MetaNetX MNXR157358.
- CoA + FAD + H2O + NAD+ + 5,8,11-tetradecatrienoyl-CoA => acetyl-CoA + FADH2 + H+ + NADH + 3,6,9-dodecatrienoyl-CoA in the peroxisome. Fatty Acid Beta Oxidation (C14:3->C12:3), Peroxisomal, encoded by ACOX1 and (HSD17B4 or EHHADH) and (ACAA1 or SCP2). PMID 20558530. MetaNetX MNXR157342.
- 3,6,9-dodecatrienoyl-CoA => 2,6,9-dodecatrienoyl-CoA in the peroxisome. Isomerization (C12:3), Peroxisomal (EC 5.3.3.8), encoded by EHHADH or ECI2. PMID 1495956, 2303409, 10419495, 3582650. MetaNetX MNXR157330.
- CoA + H2O + NAD+ + 2,6,9-dodecatrienoyl-CoA => acetyl-CoA + H+ + NADH + 4,7-decadienoyl-CoA in the peroxisome. Fatty Acid Beta Oxidation (C12:3->C10:2), Peroxisomal, encoded by (ACAA1 or SCP2) and (HSD17B4 or EHHADH). PMID 20558530, 20064629. MetaNetX MNXR157329.
- FAD + 4,7-decadienoyl-CoA => FADH2 + 2,4,7-decatrienoyl-CoA in the peroxisome. Fatty Acid Beta Oxidation (C10:2->C10:3), Peroxisomal (EC 1.3.3.6), encoded by ACOX1. PMID 18536048, 17458872. MetaNetX MNXR157317.
- H+ + NADPH + 2,4,7-decatrienoyl-CoA => NADP+ + 3,7-decadienoyl-CoA in the peroxisome. Fatty Acid Beta Oxidation (C10:3->C10:2), Peroxisomal (EC 1.3.1.124), encoded by DECR2. PMID 11514237. MetaNetX MNXR157321.
- 3,7-decadienoyl-CoA => 2,7-decadienoyl-CoA in the peroxisome. Isomerization (C10:2), Peroxisomal (EC 5.3.3.8), encoded by EHHADH or ECI2. PMID 1495956, 2303409, 10419495, 3582650. MetaNetX MNXR157320.
- CoA + H2O + NAD+ + 2,7-decadienoyl-CoA => acetyl-CoA + H+ + NADH + 5-octenoyl-CoA in the peroxisome. Fatty Acid Beta Oxidation (C10:2->C8:1), Peroxisomal, encoded by (ACAA1 or SCP2) and (HSD17B4 or EHHADH). PMID 20558530. MetaNetX MNXR157319.
- CoA + FAD + H2O + NAD+ + 5-octenoyl-CoA => acetyl-CoA + FADH2 + H+ + NADH + 3-hexenoyl-CoA in the peroxisome. Fatty Acid Beta Oxidation (C8:1->C6:1), Peroxisomal, encoded by ACOX1 and (HSD17B4 or EHHADH) and (ACAA1 or SCP2). PMID 20558530.
- 3-hexenoyl-CoA => (2E)-hexenoyl-CoA in the peroxisome. Isomerization (C6:1), Peroxisomal (EC 5.3.3.8), encoded by EHHADH or ECI2. PMID 1495956, 2303409, 10419495, 3582650. MetaNetX MNXR128389.
- (2E)-hexenoyl-CoA + CoA + H2O + NAD+ => acetyl-CoA + butyryl-CoA + H+ + NADH in the peroxisome. Fatty Acid Beta Oxidation (C6:1->C4:0), Peroxisomal, encoded by (ACAA1 or SCP2) and (HSD17B4 or EHHADH). PMID 20064629. MetaNetX MNXR157404.
- (6Z,9Z,12Z,15Z,18Z)-tetracosapentaenoyl-CoA + CoA + FAD + H2O + NAD+ => (4Z,7Z,10Z,13Z,16Z)-docosapentaenoyl-CoA + acetyl-CoA + FADH2 + H+ + NADH in the peroxisome. Beta Oxidation of Long Chain Fatty Acid (EC 4.2.1.74), encoded by ACOX1 and HSD17B4 and (ACAA1 or SCP2). MetaNetX MNXR99365.
- (4Z,7Z,10Z,13Z,16Z)-docosapentaenoyl-CoA + FAD => FADH2 + 2,4,7,10,13,16-docosahexenoyl-CoA in the peroxisome. Fatty Acid Beta Oxidation (C22:5->C22:6), Peroxisomal (EC 1.3.3.6), encoded by ACOX1. PMID 18536048, 17458872. MetaNetX MNXR157388.
- H+ + NADPH + 2,4,7,10,13,16-docosahexenoyl-CoA => NADP+ + 3,7,10,13,16-docosapentenoyl-CoA in the peroxisome. Fatty Acid Beta Oxidation (C22:6->C22:5), Peroxisomal (EC 1.3.1.124), encoded by DECR2. PMID 11514237. MetaNetX MNXR157392.
- 3,7,10,13,16-docosapentenoyl-CoA => (2E,7Z,10Z,13Z,16Z)-docosapentaenoyl-CoA in the peroxisome. Isomerization (C22:5), Peroxisomal (EC 5.3.3.8), encoded by EHHADH or ECI2. PMID 1495956, 2303409, 10419495, 3582650. MetaNetX MNXR157390.
- (2E,7Z,10Z,13Z,16Z)-docosapentaenoyl-CoA + CoA + H2O + NAD+ => acetyl-CoA + arachidonoyl-CoA + H+ + NADH in the peroxisome. Fatty Acid Beta Oxidation (C22:5->C20:4), Peroxisomal, encoded by (ACAA1 or SCP2) and (HSD17B4 or EHHADH). PMID 20064629. MetaNetX MNXR157387.
- (6Z,9Z,12Z,15Z,18Z,21Z)-tetracosahexaenoyl-CoA + CoA + FAD + H2O + NAD+ => (4Z,7Z,10Z,13Z,16Z,19Z)-docosahexaenoyl-CoA + acetyl-CoA + FADH2 + H+ + NADH in the peroxisome. Beta Oxidation of Long Chain Fatty Acid (EC 4.2.1.74), encoded by ACOX1 and HSD17B4 and (ACAA1 or SCP2). MetaNetX MNXR99366.
- (4Z,7Z,10Z,13Z,16Z,19Z)-docosahexaenoyl-CoA + CoA + H2O + NAD+ => (5Z,8Z,11Z,14Z,17Z)-eicosapentaenoyl-CoA + acetyl-CoA + H+ + NADH in the peroxisome. Beta Oxidation of Long Chain Fatty Acid (EC 4.2.1.74), encoded by ACOX1 and (HSD17B4 or EHHADH) and (ACAA1 or SCP2). MetaNetX MNXR99356.
- CoA + FAD + H2O + hexacosanoyl-CoA + NAD+ => acetyl-CoA + FADH2 + H+ + NADH + tetracosanoyl-CoA in the peroxisome. Beta Oxidation of Long Chain Fatty Acid (EC 4.2.1.74), encoded by ACOX1 and HSD17B4 and (ACAA1 or SCP2). MetaNetX MNXR99367.
- 2 CoA + 2 FAD + 2 H2O + 2 NAD+ + tetracosanoyl-CoA => 2 acetyl-CoA + eicosanoyl-CoA + 2 FADH2 + 2 H+ + 2 NADH in the peroxisome. Beta Oxidation of Long Chain Fatty Acid (EC 4.2.1.74), encoded by ACOX1 and HSD17B4 and (ACAA1 or SCP2). MetaNetX MNXR99359.
- CoA + eicosanoyl-CoA + FAD + H2O + NAD+ => acetyl-CoA + FADH2 + H+ + NADH + stearoyl-CoA in the peroxisome. Beta Oxidation of Long Chain Fatty Acid (EC 4.2.1.74), encoded by ACOX1 and (HSD17B4 or EHHADH) and (ACAA1 or SCP2). MetaNetX MNXR99336.
- CoA + FAD + H2O + NAD+ + stearoyl-CoA => acetyl-CoA + FADH2 + H+ + NADH + palmitoyl-CoA in the peroxisome. Beta Oxidation of Long Chain Fatty Acid (EC 2.3.1.16), encoded by ACOX1 and (HSD17B4 or EHHADH) and (ACAA1 or SCP2). MetaNetX MNXR99313.
- 4 CoA + 4 FAD + 4 H2O + 4 NAD+ + palmitoyl-CoA => 4 acetyl-CoA + 4 FADH2 + 4 H+ + 4 NADH + octanoyl-CoA in the peroxisome. Beta Oxidation of Long Chain Fatty Acid (EC 4.2.1.74), encoded by ACOX1 and (HSD17B4 or EHHADH) and (ACAA1 or SCP2). MetaNetX MNXR99297.
- L-carnitine + palmitoyl-CoA <=> CoA + L-palmitoylcarnitine in the peroxisome. palmitoyl-CoA:L-carnitine O-palmitoyltransferase (EC 2.3.1.21), encoded by CPT1A and CPT2. PMID 1735445, 1988962, 2355017, 6361812, 7892212. MetaNetX MNXR190744.
- CoA + FAD + H2O + NAD+ + palmitoyl-CoA => acetyl-CoA + FADH2 + H+ + myristoyl-CoA + NADH in the peroxisome. Fatty Acid Beta Oxidation (C16->C14), Peroxisomal, encoded by ACOX1 and (HSD17B4 or EHHADH) and (ACAA1 or SCP2). PMID 11411544, 7876265. MetaNetX MNXR99295.
- CoA + FAD + H2O + myristoyl-CoA + NAD+ => acetyl-CoA + FADH2 + H+ + lauroyl-CoA + NADH in the peroxisome. Fatty Acid Beta Oxidation (C14->C12), Peroxisomal, encoded by ACOX1 and (HSD17B4 or EHHADH) and (ACAA1 or SCP2). PMID 11411544. MetaNetX MNXR99282.
- CoA + FAD + H2O + lauroyl-CoA + NAD+ => acetyl-CoA + decanoyl-CoA + FADH2 + H+ + NADH in the peroxisome. Fatty Acid Beta Oxidation (C12->C10), Peroxisomal, encoded by ACOX1 and (HSD17B4 or EHHADH) and (ACAA1 or SCP2). PMID 11411544. MetaNetX MNXR99273.
- CoA + decanoyl-CoA + FAD + H2O + NAD+ => acetyl-CoA + FADH2 + H+ + NADH + octanoyl-CoA in the peroxisome. Fatty Acid Beta Oxidation (C10->C8), Peroxisomal, encoded by ACOX1 and (HSD17B4 or EHHADH) and (ACAA1 or SCP2). PMID 11411544. MetaNetX MNXR99262.
- CoA + FAD + H2O + NAD+ + tetracosanoyl-CoA => acetyl-CoA + docosanoyl-CoA + FADH2 + H+ + NADH in the peroxisome. Fatty Acid Beta Oxidation (C24->C22), Peroxisomal, encoded by ACOX1 and HSD17B4 and (ACAA1 or SCP2). PMID 2117919.
- CoA + docosanoyl-CoA + FAD + H2O + NAD+ => acetyl-CoA + eicosanoyl-CoA + FADH2 + H+ + NADH in the peroxisome. Fatty Acid Beta Oxidation (C22->C20), Peroxisomal, encoded by ACOX1 and (HSD17B4 or EHHADH) and (ACAA1 or SCP2). PMID 11124748.
- hexacosanoylcarnitine [cytosol] <=> hexacosanoylcarnitine [mitochondria]. Transport into the Mitochondria (Carnitine), encoded by SLC25A20. MetaNetX MNXR100617.
- heptadecanoylcarnitine [cytosol] <=> heptadecanoylcarnitine [mitochondria]. Heptadecanoate Transport into the Mitochondria, encoded by SLC25A20. PMID 14598172. MetaNetX MNXR100687.
- cholesterol + PC-LD pool => 2-lysolecithin pool + cholesterol-ester pool in the extracellular. Lecithin-Cholesterol Acyltransferase (EC 2.3.1.43), encoded by LCAT. PMID 11435418, 11966470. MetaNetX MNXR101020.
- tetracosanoylcarnitine [cytosol] <=> tetracosanoylcarnitine [mitochondria]. Transport into the Mitochondria (Carnitine), encoded by SLC25A20. MetaNetX MNXR101064.
- (6Z,9Z)-octadecadienoylcarnitine [cytosol] <=> (6Z,9Z)-octadecadienoylcarnitine [mitochondria]. Transport into the Mitochondria (Carnitine), encoded by SLC25A20. MetaNetX MNXR101102.
- linoleic-carnitine [cytosol] <=> linoleic-carnitine [mitochondria]. Transport into the Mitochondria (Carnitine), encoded by SLC25A20. MetaNetX MNXR101106.
- gamma-linolenoylcarnitine [cytosol] <=> gamma-linolenoylcarnitine [mitochondria]. Transport into the Mitochondria (Carnitine), encoded by SLC25A20. MetaNetX MNXR101113.
- [ACP] + malonyl-CoA <=> CoA + malonyl-[ACP] in the mitochondria. malonyl-CoA-[ACP] transacylase, mitochondrial (EC 2.3.1.39), encoded by MCAT. PMID 12882974. MetaNetX MNXR145557.
- (15Z)-tetracosenoylcarnitine [cytosol] <=> (15Z)-tetracosenoylcarnitine [mitochondria]. Transport into the Mitochondria (Carnitine), encoded by SLC25A20. MetaNetX MNXR102023.
- O-propanoylcarnitine [peroxisome] => O-propanoylcarnitine [cytosol]. Transport into the Cytosol from Peroxisome (Carnitine), no gene assigned. PMID 7654220. MetaNetX MNXR102418.
- O-propanoylcarnitine [cytosol] <=> O-propanoylcarnitine [mitochondria]. Transport into the Mitochondria from Cytosol (Carnitine), encoded by SLC25A20. PMID 7654220. MetaNetX MNXR102418.
- pentadecanoylcarnitine [cytosol] <=> pentadecanoylcarnitine [mitochondria]. Pentadecanoate Transport into the Mitochondria, encoded by SLC25A20. PMID 14598172. MetaNetX MNXR103324.
- H2O + (3R)-phytanoyl-CoA => CoA + H+ + (3R)-phytanic acid in the peroxisome. peroxisomal acyl-CoA thioesterase (EC 3.1.2.2), encoded by ACOT2 or ACOT6. PMID 10944470. MetaNetX MNXR127571.
- (6Z,9Z,12Z,15Z)-octadecatetraenoylcarnitine [cytosol] <=> (6Z,9Z,12Z,15Z)-octadecatetraenoylcarnitine [mitochondria]. Transport into the Mitochondria (Carnitine), encoded by SLC25A20. MetaNetX MNXR104603.
- (9Z,12Z,15Z,18Z,21Z)-tetracosapentaenoylcarnitine [cytosol] <=> (9Z,12Z,15Z,18Z,21Z)-tetracosapentaenoylcarnitine [mitochondria]. Transport into the Mitochondria (Carnitine), encoded by SLC25A20. MetaNetX MNXR104786.
- (6Z,9Z,12Z,15Z,18Z)-tetracosapentaenoylcarnitine [cytosol] <=> (6Z,9Z,12Z,15Z,18Z)-tetracosapentaenoylcarnitine [mitochondria]. Transport into the Mitochondria (Carnitine), encoded by SLC25A20. MetaNetX MNXR104790.
- (9Z,12Z,15Z,18Z)-tetracosatetraenoylcarnitine [cytosol] <=> (9Z,12Z,15Z,18Z)-tetracosatetraenoylcarnitine [mitochondria]. Transport into the Mitochondria (Carnitine), encoded by SLC25A20. MetaNetX MNXR104794.
- (5Z,8Z,11Z,14Z,17Z)-eicosapentaenoylcarnitine [cytosol] <=> (5Z,8Z,11Z,14Z,17Z)-eicosapentaenoylcarnitine [mitochondria]. Transport into the Mitochondria (Carnitine), encoded by SLC25A20. MetaNetX MNXR104904.
- tetradecenoylcarnitine(5) [cytosol] <=> tetradecenoylcarnitine(5) [mitochondria]. Transport into the Mitochondria (Carnitine), encoded by SLC25A20.
- (2E)-octenoyl-CoA + H+ + NADPH => NADP+ + octanoyl-CoA in the mitochondria. trans-oct-2-enoyl-CoA reductase (EC 1.3.1.38), encoded by MECR. PMID 12654921. Rhea 44955; KEGG R03776; MetaNetX MNXR192338.
- (2E)-dodecenoyl-CoA + H+ + NADPH => lauroyl-CoA + NADP+ in the mitochondria. trans-dodec-2-enoyl-CoA reductase (EC 1.3.1.38), encoded by MECR. PMID 12654921. Rhea 44964; KEGG R03856; MetaNetX MNXR190551.
- (2E)-tetradecenoyl-CoA + H+ + NADPH => myristoyl-CoA + NADP+ in the mitochondria. trans-tetradec-2-enoyl-CoA reductase (EC 1.3.1.38), encoded by MECR. PMID 12654921. Rhea 44968; KEGG R03989; MetaNetX MNXR105364.
- (2E)-decenoyl-CoA + H+ + NADPH => decanoyl-CoA + NADP+ in the mitochondria. trans-dec-2-enoyl-CoA reductase (EC 1.3.1.38), encoded by MECR. PMID 12654921. Rhea 44963; KEGG R04753; MetaNetX MNXR148962.
- ATP + CoA + palmitolate => (2E)-hexadecenoyl-CoA + AMP + PPi in the endoplasmic reticulum. long-chain-fatty-acid-CoA ligase (palmitolate to (2E)-hexadecenoyl-CoA) (EC 6.2.1.3), encoded by ACSL4 or ACSL3 or ACSBG2 or SLC27A2 or ACSL1 or ACSL6 or ACSL5. PMID 8584017. MetaNetX MNXR105452.
- 3-oxooleoyl-CoA + CoA => acetyl-CoA + palmitoleoyl-CoA in the mitochondria. long-chain-acyl-CoA dehydrogenase (EC 2.3.1.86), encoded by HADHB or ACAA2. MetaNetX MNXR163367.
- (3S)-3-hydroxylinoleoyl-CoA + NAD+ <=> 3-oxolinoleoyl-CoA + H+ + NADH in the cytosol. 3-hydroxyacyl-CoA dehydrogenase (EC 1.1.1.35), no gene assigned. PMID 7846063. MetaNetX MNXR103448.
- ATP + CoA + linoleate => AMP + linoleoyl-CoA + PPi in the mitochondria. long-chain-fatty-acid-CoA ligase (EC 6.2.1.3), encoded by ACSL4 or ACSL3 or ACSL1 or ACSL6 or ACSL5. PMID 10479480, 10675551, 11707336, 9784915. Rhea 33651; MetaNetX MNXR153482.
- 5 CoA + 3 FAD + 5 H2O + linoleoyl-CoA + 5 NAD+ => 5 acetyl-CoA + 3 FADH2 + 5 H+ + 5 NADH + octanoyl-CoA in the mitochondria. Beta Oxidation of Fatty Acid (EC 4.2.1.74), encoded by ACADM or ACADS. MetaNetX MNXR99321.
- FAD + H2O + linoleoyl-CoA => FADH2 + 3-hydroxyoctadecadienoyl-CoA in the mitochondria. Fatty Acid Beta Oxidation (C18:2->C18:2Oh), Mitochondrial, encoded by ACADVL and HADHA. PMID 9510849.
- 3-hydroxyoctadecadienoyl-CoA [mitochondria] <=> 3-hydroxyoctadecadienoyl-CoA [cytosol]. Transport of 3-hydroxyoctadecadienoyl-CoA from Mitochondria into Cytosol, encoded by DBI. PMID 20511713, 11859412, 16908521, 8001684.
- ATP + CoA + linoleate => AMP + linoleoyl-CoA + PPi in the peroxisome. long-chain-fatty-acid-CoA ligase (EC 6.2.1.3), encoded by ACSL4 or ACSL3 or SLC27A2 or ACSL1 or ACSL6 or ACSL5. PMID 10479480, 10675551, 11707336, 9784915. Rhea 33651; MetaNetX MNXR153482.
- L-carnitine + linoleoyl-CoA => CoA + linoleic-carnitine in the peroxisome. palmitoyl-CoA:L-carnitine O-palmitoyltransferase (EC 2.3.1.21), encoded by CPT1A and CPT2. PMID 1735445, 1988962, 2355017, 6361812, 7892212. MetaNetX MNXR101105.
- (3S)-3-hydroxy-cis,cis-palmito-7,10-dienoyl-CoA + NAD+ <=> 3-oxo-cis,cis-7,10-hexadecadienoyl-CoA + H+ + NADH in the cytosol. 3-hydroxyacyl-CoA dehydrogenase (EC 1.1.1.35), no gene assigned. PMID 10407780, 7775433. MetaNetX MNXR103515.
- 3(S)-hydroxy-(5Z,8Z)-tetradecadienoyl-CoA + NAD+ <=> 3-oxo-cis,cis-5,8-tetradecadienoyl-CoA + H+ + NADH in the cytosol. 3-hydroxyacyl-CoA dehydrogenase (EC 1.1.1.35), no gene assigned. PMID 11451959. MetaNetX MNXR103516.
- (3S)-3-hydroxydodec-cis-6-enoyl-CoA + NAD+ <=> 3-oxolaur-6-cis-enoyl-CoA + H+ + NADH in the cytosol. 3-hydroxyacyl-CoA dehydrogenase (EC 1.1.1.35), no gene assigned. PMID 11451959. MetaNetX MNXR103517.
- (S)-3-hydroxypalmitoleoyl-CoA + NAD+ <=> 3-oxopalmitoleoyl-CoA + H+ + NADH in the cytosol. 3-hydroxyacyl-CoA dehydrogenase (EC 1.1.1.35), no gene assigned. PMID 11427448, 7923814, 8319713, 9920399. MetaNetX MNXR103757.
- cis-(3S)-hydroxytetradec-7-enoyl-CoA + NAD+ <=> 3-oxomyrist-7-enoyl-CoA + H+ + NADH in the cytosol. 3-hydroxyacyl-CoA dehydrogenase (EC 1.1.1.35), no gene assigned. PMID 11427448, 7923814, 8319713, 9920399. MetaNetX MNXR103758.
- NAD+ + 3(S)-3-hydroxydodecen-(5Z)-oyl-CoA <=> H+ + NADH + 3-oxolaur-cis-5-enoyl-CoA in the cytosol. 3-hydroxyacyl-CoA dehydrogenase (EC 1.1.1.35), no gene assigned. PMID 11427448. MetaNetX MNXR103759.
- ATP + CoA + palmitolate => AMP + palmitoleoyl-CoA + PPi in the mitochondria. long-chain-fatty-acid-CoA ligase (EC 6.2.1.3), encoded by ACSL4 or ACSL3 or ACSL1 or ACSL6 or ACSL5. PMID 10479480, 9784915. Rhea 33647; MetaNetX MNXR191014.
- ATP + CoA + palmitolate => AMP + palmitoleoyl-CoA + PPi in the peroxisome. long-chain-fatty-acid-CoA ligase (EC 6.2.1.3), encoded by ACSL4 or ACSL3 or SLC27A2 or ACSL1 or ACSL6 or ACSL5. PMID 10479480, 9784915. Rhea 33647; MetaNetX MNXR191014.
- FADH2 + trans,cis-dodeca-2,5-dienoyl-CoA <=> (5Z)-dodecenoyl-CoA + FAD in the mitochondria. acyl-CoA dehydrogenase long chain (trans,cis-dodeca-2,5-dienoyl-CoA) (EC 1.3.8.7, 1.3.8.8, 1.3.8.9), encoded by ACADL. PMID 1047780, 11135616, 8973539.
- FADH2 + trans,cis-dodeca-2,5-dienoyl-CoA <=> (5Z)-dodecenoyl-CoA + FAD in the peroxisome. acyl-CoA oxidase ((5Z)-dodecenoyl-CoA) (EC 1.3.3.6), encoded by ACOX3 or ACOX1. PMID 1047780, 11135616, 8973539.
- H2O + trans,cis-dodeca-2,5-dienoyl-CoA <=> 3(S)-3-hydroxydodecen-(5Z)-oyl-CoA in the mitochondria. enoyl-CoA hydratase (EC 4.2.1.17), encoded by HADHA or ECHS1 or HADHB. PMID 10407780, 7923814, 9568246, 9920399.
- NAD+ + 3(S)-3-hydroxydodecen-(5Z)-oyl-CoA <=> H+ + NADH + 3-oxolaur-cis-5-enoyl-CoA in the mitochondria. 3-hydroxyacyl-CoA dehydrogenase (EC 1.1.1.35), encoded by HADHA or HSD17B10. PMID 11427448.
- H2O + trans,cis-dodeca-2,5-dienoyl-CoA <=> 3(S)-3-hydroxydodecen-(5Z)-oyl-CoA in the peroxisome. enoyl-CoA hydratase (EC 4.2.1.17), encoded by EHHADH. PMID 10407780, 7923814, 9568246, 9920399.
- NAD+ + 3(S)-3-hydroxydodecen-(5Z)-oyl-CoA <=> H+ + NADH + 3-oxolaur-cis-5-enoyl-CoA in the peroxisome. 3-hydroxyacyl-CoA dehydrogenase (EC 1.1.1.35), encoded by EHHADH or HSD17B4. PMID 11427448.
- (5Z,8Z)-tetradecadienoyl-CoA + O2 => H2O2 + trans-2-cis,cis-5,8-tetradecatrienoyl-CoA in the mitochondria. acyl-CoA oxidase (EC 1.3.3.6), encoded by ACOX1. PMID 10407780, 7775433.
- trans-2-cis,cis-5,8-tetradecatrienoyl-CoA <=> (3E,5Z,8Z)-tetradecatrienoyl-CoA in the mitochondria. dodecenoyl-CoA isomerase (EC 5.3.3.8), encoded by ECI1 or ECI2. PMID 10407780, 7775433.
- (3E,5Z,8Z)-tetradecatrienoyl-CoA <=> trans-2-cis,cis-4,8-tetradecatrienoyl-CoA in the mitochondria. Delta(3,5)-Delta(2,4)-dienoyl-CoA isomerase ((3E,5Z,8Z)-tetradecatrienoyl-CoA) (EC 5.3.3.21), encoded by ECH1. PMID 10407780, 7775433.
- H+ + NADPH + trans-2-cis,cis-4,8-tetradecatrienoyl-CoA => NADP+ + trans-3-cis-8-tetradecadienoyl-CoA in the mitochondria. 2,4-dienoyl-CoA reductase (NADPH) (EC 1.3.1.34), encoded by DECR1. PMID 10407780, 7775433. MetaNetX MNXR162482.
- trans-2-cis-8-tetradecadienoyl-CoA <=> trans-3-cis-8-tetradecadienoyl-CoA in the mitochondria. dodecenoyl-CoA isomerase (EC 5.3.3.8), encoded by ECI1 or ECI2. PMID 10407780, 7775433. MetaNetX MNXR162483.
- H2O + trans-2-cis-8-tetradecadienoyl-CoA <=> (3S)-3-hydroxy-cis-8-tetradecenoyl-CoA in the mitochondria. enoyl-CoA hydratase (EC 4.2.1.17), encoded by HADHA or ECHS1 or HADHB. PMID 10407780, 7775433. MetaNetX MNXR162484.
- NAD+ + (3S)-3-hydroxy-cis-8-tetradecenoyl-CoA <=> H+ + NADH + 3-oxo-cis-8-tetradecenoyl-CoA in the mitochondria. 3-hydroxyacyl-CoA dehydrogenase (EC 1.1.1.35), encoded by HADHA or HSD17B10. PMID 10407780, 7775433. MetaNetX MNXR162485.
- ATP + CoA + (3S)-phytanic acid => AMP + PPi + 3(S)-phytanoyl-CoA in the cytosol. phytanate-CoA ligase (EC 6.2.1.24), no gene assigned. PMID 11356164. MetaNetX MNXR103785.
- ATP + CoA + (3S)-phytanic acid => AMP + PPi + 3(S)-phytanoyl-CoA in the peroxisome. phytanate-CoA ligase (EC 6.2.1.24), encoded by SLC27A2. PMID 11356164.
- AKG + O2 + 3(S)-phytanoyl-CoA => CO2 + succinate + 3(S)-2-hydroxyphytanoyl-CoA in the peroxisome. phytanoyl-CoA dioxygenase (EC 1.14.11.18), encoded by PHYH. PMID 8954107.
- 3(S)-2-hydroxyphytanoyl-CoA <=> 2(S)-pristanal + formyl-CoA in the peroxisome. 2-hydroxyacyl-CoA lyase (3(S)-2-hydroxyphytanoyl-CoA) (EC 1.2.1.3), encoded by HACL1. PMID 10468558.
- 2(S)-pristanal + H2O + NAD+ <=> 2 H+ + NADH + (2S)-pristanic acid in the peroxisome. Long-Chain-Aldehyde Dehydrogenase (EC 1.2.1.48), encoded by ALDH3A2. PMID 11356164, 9662422. Rhea 44016; MetaNetX MNXR95747.
- ATP + CoA + (2S)-pristanic acid => (2S)-pristanoyl-CoA + AMP + PPi in the peroxisome. long-chain-fatty-acid-CoA ligase (EC 6.2.1.3), encoded by SLC27A2. PMID 11060359, 11356164. MetaNetX MNXR162488.
- ATP + CoA + (2S)-pristanic acid => AMP + PPi + pristanoyl-CoA in the peroxisome. Fatty Acid Activation (C15), Peroxisomal (EC 6.2.1.3), encoded by SLC27A2. PMID 11591435, 10198260. Rhea 47264; MetaNetX MNXR191024.
- 3 CoA + 3 FAD + 3 H2O + 3 NAD+ + pristanoyl-CoA => acetyl-CoA + 3 FADH2 + 3 H+ + 3 NADH + 2 propanoyl-CoA + 4,8-dimethylnonanoyl-CoA in the peroxisome. Peroxisomal Lumped Long Chain Fatty Acid Oxidation (EC 3.1.4.17), encoded by (ACOX2 or ACOX3) and HSD17B4 and AMACR and SCP2. PMID 11591435, 12814641, 15599942, 1679347, 7487879, 8188243. MetaNetX MNXR102497.
- L-carnitine + 4,8-dimethylnonanoyl-CoA <=> 4,8-dimethylnonanoylcarnitine + CoA in the peroxisome. Carnitine Dimethyl Nonanoyl Transferase, Revsible, Peroxisomal (EC 2.3.1.7), encoded by CROT or CRAT. PMID 15464416, 7829107. MetaNetX MNXR190742.
- H2O + pristanoyl-CoA => CoA + H+ + (2S)-pristanic acid in the peroxisome. peroxisomal acyl-CoA thioesterase (EC 3.1.2.2), encoded by ACOT2 or ACOT6. PMID 10944470. Rhea 40415; MetaNetX MNXR127570.
- CoA + FAD + H2O + NAD+ + pristanoyl-CoA => 4,8,12-trimethyltridecanoyl-CoA + FADH2 + H+ + NADH + propanoyl-CoA in the peroxisome. Fatty Acid Beta Oxidation (C15Br->C13Br), Peroxisomal, encoded by (ACOX2 or ACOX3) and HSD17B4 and SCP2. PMID 11591435.
- 4,8,12-trimethyltridecanoyl-CoA + CoA + FAD + H2O + NAD+ => acetyl-CoA + FADH2 + H+ + NADH + 2,6,10-trimethyl undecanoyl-CoA in the peroxisome. Fatty Acid Beta Oxidation (C13Br->C11Br), Peroxisomal, encoded by (ACOX2 or ACOX3) and HSD17B4 and SCP2. PMID 11591435.
- CoA + FAD + H2O + NAD+ + 2,6,10-trimethyl undecanoyl-CoA => FADH2 + H+ + NADH + propanoyl-CoA + 4,8-dimethylnonanoyl-CoA in the peroxisome. Fatty Acid Beta Oxidation (C11Br->C9Br), Peroxisomal, encoded by (ACOX2 or ACOX3) and HSD17B4 and AMACR and SCP2. PMID 11591435.
- (2R)-pristanic acid + ATP + CoA => (2R)-pristanoyl-CoA + AMP + PPi in the cytosol. long-chain-fatty-acid-CoA ligase ((2R)-pristanic acid) (EC 6.2.1.-), no gene assigned. PMID 11356164. MetaNetX MNXR103786.
- gamma-linolenoyl-CoA + H+ + malonyl-CoA => 3-oxo-dihomo-gamma-linolenoyl-CoA + CO2 + CoA in the endoplasmic reticulum. very-long-chain 3-oxoacyl-CoA synthase (gamma-linolenoyl-CoA) (EC 2.3.1.199), encoded by ELOVL5 or ELOVL1 or ELOVL6 or ELOVL2. PMID 10970790. MetaNetX MNXR103788.
- H+ + NADPH + trans-2-cis,cis,cis-8,11,14-eicosatetraenoyl-CoA => dihomo-gamma-linolenoyl-CoA + NADP+ in the endoplasmic reticulum. very-long-chain enoyl-CoA reductase (trans-2-cis,cis,cis-8,11,14-eicosatetraenoyl-CoA) (EC 1.3.1.93), encoded by TECR. PMID 10970790. Rhea 39319; MetaNetX MNXR103789.
- dihomo-gamma-linolenoyl-CoA + H+ + malonyl-CoA => 3-oxo-docosa-cis,cis,cis-10,13,16-trienoyl-CoA + CO2 + CoA in the endoplasmic reticulum. ELOVL fatty acid elongase (dihomo-gamma-linolenoyl-CoA) (EC 2.3.1.199), encoded by ELOVL5 or ELOVL1 or ELOVL6 or ELOVL2. PMID 10970790.
- 3-oxo-docosa-cis,cis,cis-10,13,16-trienoyl-CoA + H+ + NADPH <=> 3(S)-hydroxy-10,13,16-all-cis-docosatrienoyl-CoA + NADP+ in the endoplasmic reticulum. very-long-chain 3-oxoacyl-CoA reductase (3-oxo-docosa-cis,cis,cis-10,13,16-trienoyl-CoA) (EC 1.1.1.330), encoded by HSD17B12. PMID 10970790.
- 3(S)-hydroxy-10,13,16-all-cis-docosatrienoyl-CoA <=> H2O + trans,cis,cis,cis-2,10,13,16-docosatetraenoyl-CoA in the endoplasmic reticulum. very-long-chain (3R)-3-hydroxyacyl-CoA dehydratase (3(S)-hydroxy-10,13,16-all-cis-docosatrienoyl-CoA) (EC 4.2.1.134), encoded by HACD1 or HACD2 or HACD3 or HACD4. PMID 10970790. MetaNetX MNXR103818.
- H+ + NADPH + trans,cis,cis,cis-2,10,13,16-docosatetraenoyl-CoA => 10,13,16-docosatrienoyl-CoA + NADP+ in the endoplasmic reticulum. very-long-chain enoyl-CoA reductase (trans,cis,cis,cis-2,10,13,16-docosatetraenoyl-CoA) (EC 1.3.1.93), encoded by TECR. PMID 10970790. MetaNetX MNXR103819.
- (6Z,9Z,12Z,15Z)-octadecatetraenoyl-CoA + H+ + malonyl-CoA => 3-keto-eicosa-8,11,14,17-all-cis-tetraenoyl-CoA + CO2 + CoA in the endoplasmic reticulum. very-long-chain 3-oxoacyl-CoA synthase ((6Z,9Z,12Z,15Z)-octadecatetraenoyl-CoA) (EC 2.3.1.199), encoded by ELOVL5 or ELOVL1 or ELOVL6 or ELOVL2. PMID 10970790. MetaNetX MNXR103792.
- 3-keto-eicosa-8,11,14,17-all-cis-tetraenoyl-CoA + H+ + NADPH <=> 3(S)-hydroxy-all-cis-8,11,14,17-eicosatetraenoyl-CoA + NADP+ in the endoplasmic reticulum. very-long-chain 3-oxoacyl-CoA reductase (3-keto-eicosa-8,11,14,17-all-cis-tetraenoyl-CoA) (EC 1.1.1.330), encoded by HSD17B12. PMID 10970790. MetaNetX MNXR103794.
- 3(S)-hydroxy-all-cis-8,11,14,17-eicosatetraenoyl-CoA <=> eicosa-(2E,8Z,11Z,14Z,17Z)-pentaenoyl-CoA + H2O in the endoplasmic reticulum. very-long-chain (3R)-3-hydroxyacyl-CoA dehydratase (3(S)-hydroxy-all-cis-8,11,14,17-eicosatetraenoyl-CoA) (EC 4.2.1.134), encoded by HACD1 or HACD2 or HACD3 or HACD4. PMID 10970790. MetaNetX MNXR103795.